TDPOZ1: innate immunity interactions
Curated in InnateDB. Organism: Mus musculus.

Complex of 291 interactors (physical association; G3bp1 rna, Mug1 rna, Sepsecs rna, Kif24 rna, Rtn3 rna, Tmem210 rna, Bpifb5 rna, Bcas1 rna, Mamld1 rna, 4933411K16Rik rna, Mfge8 rna, Tead3 rna, Cope rna, P4htm rna, Dnttip1 rna, Rab11fip2 rna, Dnajc10 rna, Src rna, Fbxo28 rna, Fstl4 rna, Mrpl15 rna, Zc3h10 rna, Mob3b rna, Mt4 rna, Bdkrb1 rna, Hmox1 rna, 6030452D12Rik rna, Ubr3 rna, Ikbke rna, Ctnna1 rna, Dcaf7 rna, Kndc1 rna, Camk1g rna, Dcaf5 rna, Hira rna, Ranbp2 rna, Kpnb1 rna, Mink1 rna, BC025446 rna, 1700019G17Rik rna, Ddx17 rna, Taar9 rna, Pgf rna, Mapk8ip2 rna, Rps2 rna, Slc25a4 rna, Chid1 rna, Slc25a1 rna, Pycrl rna, Tmprss3 rna, Gm6460 rna, Draxin rna, Tnxb rna, Fus rna, Rangap1 rna, Stk17b rna, Gtpbp6 rna, Fgfr4 rna, Miox rna, 2310061C15Rik rna, Tnrc6c rna, Nlrc5 rna, Epn1 rna, Dlst rna, Neu1 rna, Asb13 rna, Rere rna, Luc7l2 rna, Srsf1 rna, Ccnc rna, Ebf4 rna, Chd4 rna, Mknk2 rna, Hadh rna, Scarf2 rna, 2310036O22Rik rna, Acsf2 rna, Cxcr4 rna, Ddi2 rna, Mtch2 rna, Zfp692 rna, Ifngr2 rna, March6 rna, Rundc3a rna, Snhg3 rna, Kpna2 rna, Sox15 rna, BC005537 rna, Hdac10 rna, Pcsk7 rna, Npm3 rna, Pfkl rna, Gabarap rna, Serpina10 rna, Ddx51 rna, Sdk2 rna, Csnk1g2 rna, Pi4ka rna, Rnf115 rna, Sumo3 rna, Gnpat rna, Masp2 rna, Tbrg4 rna, Vamp2 rna, Sdf2l1 rna, Alg9 rna, Cth rna, Parvg rna, Tssk5 rna, Sh3rf1 rna, Zranb2 rna, Sec24c rna, Recql5 rna, Psmd6 rna, Parl rna, Rsl24d1 rna, Rnf5 rna, Mdn1 rna, Rab4b rna, Rexo1 rna, Thumpd3 rna, Atp13a2 rna, Pou2af1 rna, Timm23 rna, Chd3 rna, Tmbim6 rna, Ifrd2 rna, Srsf5 rna, Gnas rna, Smg5 rna, Hnrnpab rna, Mal rna, Pex19 rna, Srpr rna, Rnf4 rna, Olfr1163 rna, Traf2 rna, Bap1 rna, Aspa rna, Shisa5 rna, Acaca rna, Ddx50 rna, Olfr684 rna, Rbx1 rna, Coq6 rna, Dtnb rna, Eif4g1 rna, Morc2a rna, Opn5 rna, Anapc2 rna, Lrrc33 rna, Rabggtb rna, Pdia6 rna, Tcf3 rna, Glt8d1 rna, Wdr61 rna, Inhbb rna, Adnp2 rna, Ilf3 rna, Ubp1 rna, Ranbp3 rna, R3hdm1 rna, Mcm7 rna, Xrn2 rna, Hiat1 rna, Mcm4 rna, Pa2g4 rna, P2rx4 rna, Dand5 rna, Slc29a1 rna, Elovl1 rna, Ccna2 rna, Rbm38 rna, Dtymk rna, Appbp2 rna, ORF61 rna, Mef2d rna, Mkrn1 rna, Tkt rna, Ddx49 rna, Dgkz rna, Amy1 rna, Nat10 rna, Ankzf1 rna, Cabin1 rna, Ptp4a2 rna, Lactb2 rna, Pml rna, Imp3 rna, Polr2d rna, Bst2 rna, Emd rna, 2010204K13Rik rna, D4Wsu53e rna, Lrrc71 rna, Rcl1 rna, Arhgap23 rna, Ahcy rna, Bhlhe40 rna, Cyb5r1 rna, Bag3 rna, Ivns1abp rna, Lphn1 rna, Ak2 rna, Spcs3 rna, Tug1 rna, Nedd8 rna, B4galt1 rna, Pitpnm2 rna, 2410001C21Rik rna, Actc1 rna, Rasal1 rna, Rnf123 rna, TDPOZ1 rna, 1300001I01Rik rna, Xrcc6bp1 rna, Rer1 rna, Cyb5b rna, Pcnp rna, Stmn1 rna, Nup62 rna, Gna11 rna, Ncapd2 rna, Dpp7 rna, Vipas39 rna, Arfgap1 rna, Cd72 rna, Mll2 rna, Klhdc2 rna, Mll3 rna, Rmnd1 rna, 2810008D09Rik rna, Wdr77 rna, Slc35c2 rna, Tlk2 rna, Pdcd6 rna, Irf3 rna, Rgl2 rna, Rrnad1 rna, Clk1 rna, BC005624 rna, Zcchc17 rna, Fermt3 rna, Dync1li1 rna, Ing4 rna, Ace rna, Mettl22 rna, Tef rna, Dnaja3 rna, Pafah1b3 rna, Pdcd11 rna, Atp2a1 rna, Sall1 rna, Ctsa rna, Atg4d rna, Rbm6 rna, Slc25a12 rna, Psmb7 rna, Dctn2 rna, Ino80 rna, Chtop rna, Fbxl3 rna, Bmi1 rna, Csnk1d rna, Arl1 rna, Clcn4-2 rna, Tuba3a rna, Oxct1 rna, Trim25 rna, Tbc1d23 rna, Pnp rna, Mbtd1 rna, Trim11 rna, Akt3 rna, Kif1c rna, Prpsap1 rna, Smap2 rna, Larp1 rna, Olfr456 rna, Supt4h1 rna, Spata2 rna, Uhrf1bp1l rna, Sae1 rna). rna immunoprecipitation, B cell, spleen, PMID 23553835